Kinase or kinase group: CK1 group
Species: Canis familiaris
Database: Phospho.ELM

Substrates and sites (1):
- P38486: S6 MADSFSLNDALSGSGN; S12 ADSFSLNDALSGSGNPNPQGW; PMID 8253806
